Prkab1
Rattus norvegicus, iPTMnet

Note: the organism is that of the substrates

Substrates (phosphorylation sites) (1):
- Prkab1 (protein kinase AMP-activated non-catalytic subunit beta 1): S108 (UniProt); S24 (UniProt); S25 (UniProt); PMID 11171104
